# ADP
Organism: Homo sapiens

Receptors in cell-cell communication lists:
1. P2RY1 (P2Y purinoceptor 1): listed by MEBOCOST, MetaLinksDB; metabolite receptor; metabolite activation; metabolite binding; score 995; PMID 24335194
2. P2RY12 (P2Y purinoceptor 12): listed by MEBOCOST, MetaLinksDB; metabolite receptor; metabolite activation; metabolite binding; score 981; PMID 24335194
3. P2RY13 (P2Y purinoceptor 13): listed by MEBOCOST, MetaLinksDB; metabolite receptor; metabolite activation; metabolite binding; score 963; PMID 24335194
4. TRPM4 (Transient receptor potential cation channel subfamily M member 4): listed by MEBOCOST, MetaLinksDB; metabolite receptor; channel; metabolite inhibition; metabolite activation
5. ADGRA1 (Adhesion G protein-coupled receptor A1): listed by MetaLinksDB; metabolite binding; score 360
6. ADGRA2 (Adhesion G protein-coupled receptor A2): listed by MetaLinksDB; metabolite binding; score 360
7. ADGRA3 (Adhesion G protein-coupled receptor A3): listed by MetaLinksDB; metabolite binding; score 360
8. ALK (ALK tyrosine kinase receptor): listed by MetaLinksDB; metabolite binding; score 979
9. BMPR2 (Bone morphogenetic protein receptor type-2): listed by MetaLinksDB; metabolite binding; score 979
10. EPHA1 (Ephrin type-A receptor 1): listed by MetaLinksDB; metabolite binding; score 954
11. EPHA10 (Ephrin type-A receptor 10): listed by MetaLinksDB; metabolite binding; score 949
12. EPHA2 (Ephrin type-A receptor 2): listed by MetaLinksDB; metabolite binding; score 954
13. EPHA3 (Ephrin type-A receptor 3): listed by MetaLinksDB; metabolite binding; score 955
14. EPHA4 (Ephrin type-A receptor 4): listed by MetaLinksDB; metabolite binding; score 955
15. EPHA5 (Ephrin type-A receptor 5): listed by MetaLinksDB; metabolite binding; score 955
16. EPHA7 (Ephrin type-A receptor 7): listed by MetaLinksDB; metabolite binding; score 955
17. EPHA8 (Ephrin type-A receptor 8): listed by MetaLinksDB; metabolite binding; score 949
18. EPHB1 (Ephrin type-B receptor 1): listed by MetaLinksDB; metabolite binding; score 973
19. EPHB2 (Ephrin type-B receptor 2): listed by MetaLinksDB; metabolite binding; score 978
20. EPHB3 (Ephrin type-B receptor 3): listed by MetaLinksDB; metabolite binding; score 969
21. EPHB4 (Ephrin type-B receptor 4): listed by MetaLinksDB; metabolite binding; score 949
22. FZD5 (Frizzled-5): listed by MetaLinksDB; metabolite activation; score 900
23. GPR35 (G protein-coupled receptor 35): listed by MetaLinksDB; metabolite activation; score 800
24. IFNGR1 (Interferon gamma receptor 1): listed by MetaLinksDB; metabolite inhibition; score 900
25. IFNGR2 (Interferon gamma receptor 2): listed by MetaLinksDB; metabolite inhibition; score 900
26. ITGA1 (Integrin alpha-1): listed by MetaLinksDB; metabolite binding; score 900
27. ITGB5 (Integrin beta-5): listed by MetaLinksDB; metabolite binding; score 900
28. KIT (Mast/stem cell growth factor receptor Kit): listed by MetaLinksDB; metabolite binding; score 979; metabolite inhibition
29. LGR4 (Leucine-rich repeat-containing G protein-coupled receptor 4): listed by MetaLinksDB; metabolite binding; score 360
30. LGR5 (Leucine-rich repeat-containing G protein-coupled receptor 5): listed by MetaLinksDB; metabolite binding; score 360
31. LGR6 (Leucine-rich repeat-containing G protein-coupled receptor 6): listed by MetaLinksDB; metabolite binding; score 360
32. LPAR6 (Lysophosphatidic acid receptor 6): listed by MetaLinksDB; metabolite activation; score 900
33. MERTK (Tyrosine-protein kinase Mer): listed by MetaLinksDB; metabolite binding; score 979
34. NLRC4 (NLR family CARD domain-containing protein 4): listed by MetaLinksDB; metabolite binding; score 795
35. NLRP4 (NACHT, LRR and PYD domains-containing protein 4): listed by MetaLinksDB; metabolite inhibition; score 900
36. P2RX1 (P2X purinoceptor 1): listed by MetaLinksDB; metabolite activation; score 876
37. P2RX2 (P2X purinoceptor 2): listed by MetaLinksDB; metabolite activation; score 842
38. P2RX3 (P2X purinoceptor 3): listed by MetaLinksDB; metabolite activation; score 815
39. P2RX4 (P2X purinoceptor 4): listed by MetaLinksDB; metabolite activation; score 817
40. P2RX6 (P2X purinoceptor 6): listed by MetaLinksDB; metabolite activation; score 820
41. P2RY10 (Putative P2Y purinoceptor 10): listed by MetaLinksDB; metabolite activation; score 900
42. P2RY14 (P2Y purinoceptor 14): listed by MetaLinksDB; metabolite activation; score 912
43. P2RY2 (P2Y purinoceptor 2): listed by MetaLinksDB; metabolite activation; score 920
44. P2RY4 (P2Y purinoceptor 4): listed by MetaLinksDB; metabolite activation; score 919
45. P2RY6 (P2Y purinoceptor 6): listed by MetaLinksDB; metabolite activation; metabolite binding; score 916
46. P2RY8 (S-geranylgeranyl-glutathione receptor P2RY8): listed by MetaLinksDB; metabolite activation; score 800
47. RIGI (Antiviral innate immune response receptor RIG-I): listed by MetaLinksDB; metabolite binding; score 962
48. RXFP1 (Relaxin receptor 1): listed by MetaLinksDB; metabolite binding; score 360
49. RXFP2 (Relaxin receptor 2): listed by MetaLinksDB; metabolite binding; score 360
50. TLR1 (Toll-like receptor 1): listed by MetaLinksDB; metabolite binding; score 360
51. TLR10 (Toll-like receptor 10): listed by MetaLinksDB; metabolite binding; score 360
52. TLR2 (Toll-like receptor 2): listed by MetaLinksDB; metabolite binding; score 409
53. TLR3 (Toll-like receptor 3): listed by MetaLinksDB; metabolite binding; score 934; metabolite activation
54. TLR4 (Toll-like receptor 4): listed by MetaLinksDB; metabolite binding; score 360
55. TLR6 (Toll-like receptor 6): listed by MetaLinksDB; metabolite binding; score 360
56. TLR7 (Toll-like receptor 7): listed by MetaLinksDB; metabolite binding; score 934
57. TLR8 (Toll-like receptor 8): listed by MetaLinksDB; metabolite binding; score 360
58. TLR9 (Toll-like receptor 9): listed by MetaLinksDB; metabolite binding; score 934